Reaction: NADH + (11Z, 13E)-icosa-11,13-dienoate = levopimaradienal + NAD(+) + H2O
Not balanced or not checked.
Compounds:
- NADH (MNXM10; chebi:57945), C21H27N7O14P2, charge -2, SMILES NC(=O)C1=CN([C@@H]2O[C@H](COP(=O)([O-])OP(=O)([O-])OC[C@H]3O[C@@H](N4C=NC5=C4N=CN=C5N)[C@H](O)[C@@H]3O)[C@@H](O)[C@H]2O)C=CC1
- (11Z, 13E)-icosa-11,13-dienoate (MNXM30428; metacycM:CPD-9843), C20H35O2, charge -1, SMILES CCCCCC/C=C/C=C\CCCCCCCCCC(=O)[O-]
- levopimaradienal (MNXM734867; metacycM:CPD-8707), C20H30O, charge 0, SMILES CC(C)C1=CC[C@H]2C(=C1)CCC1[C@]2(C)CCC[C@@]1(C)C=O
- NAD(+) (MNXM8; chebi:57540), C21H26N7O14P2, charge -1, SMILES NC(=O)C1=CC=C[N+]([C@@H]2O[C@H](COP(=O)([O-])OP(=O)([O-])OC[C@H]3O[C@@H](N4C=NC5=C4N=CN=C5N)[C@H](O)[C@@H]3O)[C@@H](O)[C@H]2O)=C1
- H2O (WATER; mnx:WATER), H2O, charge 0, SMILES [H]O[H]

The same reaction in each source database:
- ModelSEED: H2O + NAD + 4 H+ + levopimaradienal = NADH + (11Z,13E)-eicosadienoate

Names: aldehyde dehydrogenase [NAD(P)+]; ALDEHYDE-DEHYDROGENASE-NADORNOP+-RXN.c.metaexp.CPD-8707_CPD-9843_NAD_NADH; ALDH; aldehyde:NAD(P)+ oxidoreductase; aldehyde dehydrogenase [NAD(P)(+)]
EC numbers: 1.2.1.5 (aldehyde dehydrogenase [NAD(P)(+)])
Source identifiers: ModelSEED rxn36606
MetaNetX MNXR181916
